Organism: Bos taurus
Type: enzyme
EC: 1.14.13.39
General function: Inorganic ion transport and metabolism
Specific function: Produces nitric oxide (NO) which is a messenger molecule with diverse functions throughout the body. In macrophages, NO mediates tumoricidal and bactericidal actions. Also has nitrosylase activity and mediates cysteine S-nitrosylation of cytoplasmic target proteins such PTGS2/COX2. As component of the iNOS-S100A8/9 transnitrosylase complex involved in the selective inflammatory stimulus-dependent S-nitrosylation of GAPDH implicated in regulation of the GAIT complex activity and probably multiple targets including ANXA5, EZR, MSN and VIM. Involved in inflammation, enhances the synthesis of proinflammatory mediators such as IL6 and IL8.

Associated metabolites
Tetrahydrobiopterin; NADP; NADPH; L-Arginine; Iron; NAD; Citrulline; FAD; Heme; Nitric oxide

Protein: Nitric oxide synthase, inducible (gene NOS2, UniProt Q27995, BMDBP00069)